Secondary metabolite biosynthesis in Phoma sp. (strain ATCC 20986 / MF5453)

Class: Secondary metabolite biosynthesis

Member: Probable copper-dependent oxygenase M1, gene M1, UniProt A0A3G1DJE8, EC 1.-.-.-
  Location: Membrane; Single-pass membrane protein
  Function: Probable copper-dependent oxygenase; part of the gene cluster that mediates the biosynthesis of squalestatin S1 (SQS1, also known as zaragozic acid A), a heavily oxidized fungal polyketide that offers potent cholesterol lowering activity by targeting squalene synthase (SS) (PubMed:27056201). SQS1 is composed of a 2,8-dioxobicyclic[3.2.1]octane-3,4,5-tricarboxyclic acid core that is connected to two lipophilic polyketide arms (PubMed:27056201). These initial steps feature the priming of an unusual benzoic acid starter unit onto the highly reducing polyketide synthase pks2, followed by oxaloacetate extension and product release to generate a tricarboxylic acid containing product (By similarity). The phenylalanine ammonia lyase (PAL) M7 and the acyl-CoA ligase M9 are involved in transforming phenylalanine into benzoyl-CoA (By similarity). The citrate synthase-like protein R3 is involved in connecting the C-alpha-carbons of the hexaketide chain and oxaloacetate to afford the tricarboxylic acid unit (By similarity). The potential hydrolytic enzymes, M8 and M10, are in close proximity to pks2 and may participate in product release (By similarity). On the other side, the tetraketide arm is synthesized by a the squalestatin tetraketide synthase pks1 and enzymatically esterified to the core in the last biosynthetic step, by the acetyltransferase M4 (PubMed:11251290, PubMed:15489970, PubMed:28106181). The biosynthesis of the tetraketide must involve 3 rounds of chain extension (PubMed:11251290, PubMed:15489970, PubMed:28106181). After the first and second rounds methyl-transfer occurs, and in all rounds of extension the ketoreductase and dehydratase are active (PubMed:11251290, PubMed:15489970, PubMed:28106181). The enoyl reductase and C-MeT of pks1 are not active in the final round of extension (PubMed:11251290, PubMed:15489970, PubMed:28106181). The acetyltransferase M4 appears to have a broad substrate selectivity for its acyl CoA substrate, allowing the in vitro synthesis of novel squalestatins (Probable). The biosynthesis of SQS1 requires several oxidative steps likely performed by oxidoreductases M1, R1 and R2 (Probable). Finally, in support of the identification of the cluster as being responsible for SQS1 production, the cluster contains a gene encoding a putative squalene synthase (SS) R6, suggesting a likely mechanism for self-resistance (Probable).
  Evidence for the pathway: curator inference (PMID:27056201)
Member: Probable hydrolase M10, gene M10, UniProt A0A3G1DJI3, EC 3.5.-.-
  Function: Probable hydrolase; part of the gene cluster that mediates the biosynthesis of squalestatin S1 (SQS1, also known as zaragozic acid A), a heavily oxidized fungal polyketide that offers potent cholesterol lowering activity by targeting squalene synthase (SS) (PubMed:27056201). SQS1 is composed of a 2,8-dioxobicyclic[3.2.1]octane-3,4,5-tricarboxyclic acid core that is connected to two lipophilic polyketide arms (PubMed:27056201). These initial steps feature the priming of an unusual benzoic acid starter unit onto the highly reducing polyketide synthase pks2, followed by oxaloacetate extension and product release to generate a tricarboxylic acid containing product (By similarity). The phenylalanine ammonia lyase (PAL) M7 and the acyl-CoA ligase M9 are involved in transforming phenylalanine into benzoyl-CoA (By similarity). The citrate synthase-like protein R3 is involved in connecting the C-alpha-carbons of the hexaketide chain and oxaloacetate to afford the tricarboxylic acid unit (By similarity). The potential hydrolytic enzymes, M8 and M10, are in close proximity to pks2 and may participate in product release (By similarity). On the other side, the tetraketide arm is synthesized by a the squalestatin tetraketide synthase pks1 and enzymatically esterified to the core in the last biosynthetic step, by the acetyltransferase M4 (PubMed:11251290, PubMed:15489970, PubMed:28106181). The biosynthesis of the tetraketide must involve 3 rounds of chain extension (PubMed:11251290, PubMed:15489970, PubMed:28106181). After the first and second rounds methyl-transfer occurs, and in all rounds of extension the ketoreductase and dehydratase are active (PubMed:11251290, PubMed:15489970, PubMed:28106181). The enoyl reductase and C-MeT of pks1 are not active in the final round of extension (PubMed:11251290, PubMed:15489970, PubMed:28106181). The acetyltransferase M4 appears to have a broad substrate selectivity for its acyl CoA substrate, allowing the in vitro synthesis of novel squalestatins (Probable). The biosynthesis of SQS1 requires several oxidative steps likely performed by oxidoreductases M1, R1 and R2 (Probable). Finally, in support of the identification of the cluster as being responsible for SQS1 production, the cluster contains a gene encoding a putative squalene synthase (SS) R6, suggesting a likely mechanism for self-resistance (Probable).
  Evidence for the pathway: curator inference (PMID:27056201)
Member: NADP-dependent dehydrogenase M3, gene M3, UniProt A0A3G1DJE9, EC 1.1.1.-
  Location: Cytoplasm, cytosol
  Function: NADP-dependent dehydrogenase; part of the gene cluster that mediates the biosynthesis of squalestatin S1 (SQS1, also known as zaragozic acid A), a heavily oxidized fungal polyketide that offers potent cholesterol lowering activity by targeting squalene synthase (SS) (PubMed:27056201). SQS1 is composed of a 2,8-dioxobicyclic[3.2.1]octane-3,4,5-tricarboxyclic acid core that is connected to two lipophilic polyketide arms (PubMed:27056201). These initial steps feature the priming of an unusual benzoic acid starter unit onto the highly reducing polyketide synthase pks2, followed by oxaloacetate extension and product release to generate a tricarboxylic acid containing product (By similarity). The phenylalanine ammonia lyase (PAL) M7 and the acyl-CoA ligase M9 are involved in transforming phenylalanine into benzoyl-CoA (By similarity). The citrate synthase-like protein R3 is involved in connecting the C-alpha-carbons of the hexaketide chain and oxaloacetate to afford the tricarboxylic acid unit (By similarity). The potential hydrolytic enzymes, M8 and M10, are in close proximity to pks2 and may participate in product release (By similarity). On the other side, the tetraketide arm is synthesized by a the squalestatin tetraketide synthase pks1 and enzymatically esterified to the core in the last biosynthetic step, by the acetyltransferase M4 (PubMed:11251290, PubMed:15489970, PubMed:28106181). The biosynthesis of the tetraketide must involve 3 rounds of chain extension (PubMed:11251290, PubMed:15489970, PubMed:28106181). After the first and second rounds methyl-transfer occurs, and in all rounds of extension the ketoreductase and dehydratase are active (PubMed:11251290, PubMed:15489970, PubMed:28106181). The enoyl reductase and C-MeT of pks1 are not active in the final round of extension (PubMed:11251290, PubMed:15489970, PubMed:28106181). The acetyltransferase M4 appears to have a broad substrate selectivity for its acyl CoA substrate, allowing the in vitro synthesis of novel squalestatins (Probable). The biosynthesis of SQS1 requires several oxidative steps likely performed by oxidoreductases M1, R1 and R2 (Probable). Finally, in support of the identification of the cluster as being responsible for SQS1 production, the cluster contains a gene encoding a putative squalene synthase (SS) R6, suggesting a likely mechanism for self-resistance (Probable).
  Evidence for the pathway: curator inference (PMID:27056201)
Member: Acyltransferase M4, gene M4, UniProt A0A3G1DJI9, EC 2.3.1.-
  Function: Acyltransferase; part of the gene cluster that mediates the biosynthesis of squalestatin S1 (SQS1, also known as zaragozic acid A), a heavily oxidized fungal polyketide that offers potent cholesterol lowering activity by targeting squalene synthase (SS) (PubMed:27056201). SQS1 is composed of a 2,8-dioxobicyclic[3.2.1]octane-3,4,5-tricarboxyclic acid core that is connected to two lipophilic polyketide arms (PubMed:27056201). These initial steps feature the priming of an unusual benzoic acid starter unit onto the highly reducing polyketide synthase pks2, followed by oxaloacetate extension and product release to generate a tricarboxylic acid containing product (By similarity). The phenylalanine ammonia lyase (PAL) M7 and the acyl-CoA ligase M9 are involved in transforming phenylalanine into benzoyl-CoA (By similarity). The citrate synthase-like protein R3 is involved in connecting the C-alpha-carbons of the hexaketide chain and oxaloacetate to afford the tricarboxylic acid unit (By similarity). The potential hydrolytic enzymes, M8 and M10, are in close proximity to pks2 and may participate in product release (By similarity). On the other side, the tetraketide arm is synthesized by a the squalestatin tetraketide synthase pks1 and enzymatically esterified to the core in the last biosynthetic step, by the acetyltransferase M4 (PubMed:11251290, PubMed:15489970, PubMed:28106181). The biosynthesis of the tetraketide must involve 3 rounds of chain extension (PubMed:11251290, PubMed:15489970, PubMed:28106181). After the first and second rounds methyl-transfer occurs, and in all rounds of extension the ketoreductase and dehydratase are active (PubMed:11251290, PubMed:15489970, PubMed:28106181). The enoyl reductase and C-MeT of pks1 are not active in the final round of extension (PubMed:11251290, PubMed:15489970, PubMed:28106181). The acetyltransferase M4 appears to have a broad substrate selectivity for its acyl CoA substrate, allowing the in vitro synthesis of novel squalestatins (Probable). The biosynthesis of SQS1 requires several oxidative steps likely performed by oxidoreductases M1, R1 and R2 (Probable). Finally, in support of the identification of the cluster as being responsible for SQS1 production, the cluster contains a gene encoding a putative squalene synthase (SS) R6, suggesting a likely mechanism for self-resistance (Probable).
  Evidence for the pathway: experimental (PMID:27056201)
Member: Phenylalanine ammonia-lyase, gene M7, UniProt A0A3G1DJK5, EC 4.3.1.24
  L-phenylalanine = (E)-cinnamate + NH4(+) [RHEA:21384]
  Location: Cytoplasm
  Evidence for the pathway: curator inference (PMID:27056201)
Member: Probable carboxylesterase M8, gene M8, UniProt A0A3G1DJF0, EC 3.1.1.1
  a carboxylic ester + H2O = an alcohol + a carboxylate + H(+) [RHEA:21164]
  Function: Probable carboxylesterase; part of the gene cluster that mediates the biosynthesis of squalestatin S1 (SQS1, also known as zaragozic acid A), a heavily oxidized fungal polyketide that offers potent cholesterol lowering activity by targeting squalene synthase (SS) (PubMed:27056201). SQS1 is composed of a 2,8-dioxobicyclic[3.2.1]octane-3,4,5-tricarboxyclic acid core that is connected to two lipophilic polyketide arms (PubMed:27056201). These initial steps feature the priming of an unusual benzoic acid starter unit onto the highly reducing polyketide synthase pks2, followed by oxaloacetate extension and product release to generate a tricarboxylic acid containing product (By similarity). The phenylalanine ammonia lyase (PAL) M7 and the acyl-CoA ligase M9 are involved in transforming phenylalanine into benzoyl-CoA (By similarity). The citrate synthase-like protein R3 is involved in connecting the C-alpha-carbons of the hexaketide chain and oxaloacetate to afford the tricarboxylic acid unit (By similarity). The potential hydrolytic enzymes, M8 and M10, are in close proximity to pks2 and may participate in product release (By similarity). On the other side, the tetraketide arm is synthesized by a the squalestatin tetraketide synthase pks1 and enzymatically esterified to the core in the last biosynthetic step, by the acetyltransferase M4 (PubMed:11251290, PubMed:15489970, PubMed:28106181). The biosynthesis of the tetraketide must involve 3 rounds of chain extension (PubMed:11251290, PubMed:15489970, PubMed:28106181). After the first and second rounds methyl-transfer occurs, and in all rounds of extension the ketoreductase and dehydratase are active (PubMed:11251290, PubMed:15489970, PubMed:28106181). The enoyl reductase and C-MeT of pks1 are not active in the final round of extension (PubMed:11251290, PubMed:15489970, PubMed:28106181). The acetyltransferase M4 appears to have a broad substrate selectivity for its acyl CoA substrate, allowing the in vitro synthesis of novel squalestatins (Probable). The biosynthesis of SQS1 requires several oxidative steps likely performed by oxidoreductases M1, R1 and R2 (Probable). Finally, in support of the identification of the cluster as being responsible for SQS1 production, the cluster contains a gene encoding a putative squalene synthase (SS) R6, suggesting a likely mechanism for self-resistance (Probable).
  Evidence for the pathway: curator inference (PMID:27056201)
Member: Acyl-CoA ligase M9, gene M9, UniProt A0A3G1DJF8, EC 6.2.1.-
  Function: Acyl-CoA ligase; part of the gene cluster that mediates the biosynthesis of squalestatin S1 (SQS1, also known as zaragozic acid A), a heavily oxidized fungal polyketide that offers potent cholesterol lowering activity by targeting squalene synthase (SS) (PubMed:27056201). SQS1 is composed of a 2,8-dioxobicyclic[3.2.1]octane-3,4,5-tricarboxyclic acid core that is connected to two lipophilic polyketide arms (PubMed:27056201). These initial steps feature the priming of an unusual benzoic acid starter unit onto the highly reducing polyketide synthase pks2, followed by oxaloacetate extension and product release to generate a tricarboxylic acid containing product (By similarity). The phenylalanine ammonia lyase (PAL) M7 and the acyl-CoA ligase M9 are involved in transforming phenylalanine into benzoyl-CoA (By similarity). The citrate synthase-like protein R3 is involved in connecting the C-alpha-carbons of the hexaketide chain and oxaloacetate to afford the tricarboxylic acid unit (By similarity). The potential hydrolytic enzymes, M8 and M10, are in close proximity to pks2 and may participate in product release (By similarity). On the other side, the tetraketide arm is synthesized by a the squalestatin tetraketide synthase pks1 and enzymatically esterified to the core in the last biosynthetic step, by the acetyltransferase M4 (PubMed:11251290, PubMed:15489970, PubMed:28106181). The biosynthesis of the tetraketide must involve 3 rounds of chain extension (PubMed:11251290, PubMed:15489970, PubMed:28106181). After the first and second rounds methyl-transfer occurs, and in all rounds of extension the ketoreductase and dehydratase are active (PubMed:11251290, PubMed:15489970, PubMed:28106181). The enoyl reductase and C-MeT of pks1 are not active in the final round of extension (PubMed:11251290, PubMed:15489970, PubMed:28106181). The acetyltransferase M4 appears to have a broad substrate selectivity for its acyl CoA substrate, allowing the in vitro synthesis of novel squalestatins (Probable). The biosynthesis of SQS1 requires several oxidative steps likely performed by oxidoreductases M1, R1 and R2 (Probable). Finally, in support of the identification of the cluster as being responsible for SQS1 production, the cluster contains a gene encoding a putative squalene synthase (SS) R6, suggesting a likely mechanism for self-resistance (Probable).
  Evidence for the pathway: curator inference (PMID:27056201)
Member: Oxidoreductase R1, gene R1, UniProt A0A3G1DJG9, EC 1.-.-.-
  Function: Oxidoreductase; part of the gene cluster that mediates the biosynthesis of squalestatin S1 (SQS1, also known as zaragozic acid A), a heavily oxidized fungal polyketide that offers potent cholesterol lowering activity by targeting squalene synthase (SS) (PubMed:27056201). SQS1 is composed of a 2,8-dioxobicyclic[3.2.1]octane-3,4,5-tricarboxyclic acid core that is connected to two lipophilic polyketide arms (PubMed:27056201). These initial steps feature the priming of an unusual benzoic acid starter unit onto the highly reducing polyketide synthase pks2, followed by oxaloacetate extension and product release to generate a tricarboxylic acid containing product (By similarity). The phenylalanine ammonia lyase (PAL) M7 and the acyl-CoA ligase M9 are involved in transforming phenylalanine into benzoyl-CoA (By similarity). The citrate synthase-like protein R3 is involved in connecting the C-alpha-carbons of the hexaketide chain and oxaloacetate to afford the tricarboxylic acid unit (By similarity). The potential hydrolytic enzymes, M8 and M10, are in close proximity to pks2 and may participate in product release (By similarity). On the other side, the tetraketide arm is synthesized by a the squalestatin tetraketide synthase pks1 and enzymatically esterified to the core in the last biosynthetic step, by the acetyltransferase M4 (PubMed:11251290, PubMed:15489970, PubMed:28106181). The biosynthesis of the tetraketide must involve 3 rounds of chain extension (PubMed:11251290, PubMed:15489970, PubMed:28106181). After the first and second rounds methyl-transfer occurs, and in all rounds of extension the ketoreductase and dehydratase are active (PubMed:11251290, PubMed:15489970, PubMed:28106181). The enoyl reductase and C-MeT of pks1 are not active in the final round of extension (PubMed:11251290, PubMed:15489970, PubMed:28106181). The acetyltransferase M4 appears to have a broad substrate selectivity for its acyl CoA substrate, allowing the in vitro synthesis of novel squalestatins (Probable). The biosynthesis of SQS1 requires several oxidative steps likely performed by oxidoreductases M1, R1 and R2 (Probable). Finally, in support of the identification of the cluster as being responsible for SQS1 production, the cluster contains a gene encoding a putative squalene synthase (SS) R6, suggesting a likely mechanism for self-resistance (Probable).
  Evidence for the pathway: curator inference (PMID:27056201)
Member: Oxidoreductase R2, gene R2, UniProt A0A3G1DJF4, EC 1.-.-.-
  Function: Oxidoreductase; part of the gene cluster that mediates the biosynthesis of squalestatin S1 (SQS1, also known as zaragozic acid A), a heavily oxidized fungal polyketide that offers potent cholesterol lowering activity by targeting squalene synthase (SS) (PubMed:27056201). SQS1 is composed of a 2,8-dioxobicyclic[3.2.1]octane-3,4,5-tricarboxyclic acid core that is connected to two lipophilic polyketide arms (PubMed:27056201). These initial steps feature the priming of an unusual benzoic acid starter unit onto the highly reducing polyketide synthase pks2, followed by oxaloacetate extension and product release to generate a tricarboxylic acid containing product (By similarity). The phenylalanine ammonia lyase (PAL) M7 and the acyl-CoA ligase M9 are involved in transforming phenylalanine into benzoyl-CoA (By similarity). The citrate synthase-like protein R3 is involved in connecting the C-alpha-carbons of the hexaketide chain and oxaloacetate to afford the tricarboxylic acid unit (By similarity). The potential hydrolytic enzymes, M8 and M10, are in close proximity to pks2 and may participate in product release (By similarity). On the other side, the tetraketide arm is synthesized by a the squalestatin tetraketide synthase pks1 and enzymatically esterified to the core in the last biosynthetic step, by the acetyltransferase M4 (PubMed:11251290, PubMed:15489970, PubMed:28106181). The biosynthesis of the tetraketide must involve 3 rounds of chain extension (PubMed:11251290, PubMed:15489970, PubMed:28106181). After the first and second rounds methyl-transfer occurs, and in all rounds of extension the ketoreductase and dehydratase are active (PubMed:11251290, PubMed:15489970, PubMed:28106181). The enoyl reductase and C-MeT of pks1 are not active in the final round of extension (PubMed:11251290, PubMed:15489970, PubMed:28106181). The acetyltransferase M4 appears to have a broad substrate selectivity for its acyl CoA substrate, allowing the in vitro synthesis of novel squalestatins (Probable). The biosynthesis of SQS1 requires several oxidative steps likely performed by oxidoreductases M1, R1 and R2 (Probable). Finally, in support of the identification of the cluster as being responsible for SQS1 production, the cluster contains a gene encoding a putative squalene synthase (SS) R6, suggesting a likely mechanism for self-resistance (Probable).
  Evidence for the pathway: curator inference (PMID:27056201)
Member: Citrate synthase-like protein, gene R3, UniProt A0A3G1DJJ8, EC 2.3.3.-
  Function: Citrate synthase-like protein; part of the gene cluster that mediates the biosynthesis of squalestatin S1 (SQS1, also known as zaragozic acid A), a heavily oxidized fungal polyketide that offers potent cholesterol lowering activity by targeting squalene synthase (SS) (PubMed:27056201). SQS1 is composed of a 2,8-dioxobicyclic[3.2.1]octane-3,4,5-tricarboxyclic acid core that is connected to two lipophilic polyketide arms (PubMed:27056201). These initial steps feature the priming of an unusual benzoic acid starter unit onto the highly reducing polyketide synthase pks2, followed by oxaloacetate extension and product release to generate a tricarboxylic acid containing product (By similarity). The phenylalanine ammonia lyase (PAL) M7 and the acyl-CoA ligase M9 are involved in transforming phenylalanine into benzoyl-CoA (By similarity). The citrate synthase-like protein R3 is involved in connecting the C-alpha-carbons of the hexaketide chain and oxaloacetate to afford the tricarboxylic acid unit (By similarity). The potential hydrolytic enzymes, M8 and M10, are in close proximity to pks2 and may participate in product release (By similarity). On the other side, the tetraketide arm is synthesized by a the squalestatin tetraketide synthase pks1 and enzymatically esterified to the core in the last biosynthetic step, by the acetyltransferase M4 (PubMed:11251290, PubMed:15489970, PubMed:28106181). The biosynthesis of the tetraketide must involve 3 rounds of chain extension (PubMed:11251290, PubMed:15489970, PubMed:28106181). After the first and second rounds methyl-transfer occurs, and in all rounds of extension the ketoreductase and dehydratase are active (PubMed:11251290, PubMed:15489970, PubMed:28106181). The enoyl reductase and C-MeT of pks1 are not active in the final round of extension (PubMed:11251290, PubMed:15489970, PubMed:28106181). The acetyltransferase M4 appears to have a broad substrate selectivity for its acyl CoA substrate, allowing the in vitro synthesis of novel squalestatins (Probable). The biosynthesis of SQS1 requires several oxidative steps likely performed by oxidoreductases M1, R1 and R2 (Probable). Finally, in support of the identification of the cluster as being responsible for SQS1 production, the cluster contains a gene encoding a putative squalene synthase (SS) R6, suggesting a likely mechanism for self-resistance (Probable).
  Evidence for the pathway: curator inference (PMID:27056201)
Member: Acyltransferase R4, gene R4, UniProt A0A3G1DJH6, EC 2.3.1.-
  Location: Membrane; Multi-pass membrane protein
  Function: Acyltransferase; part of the gene cluster that mediates the biosynthesis of squalestatin S1 (SQS1, also known as zaragozic acid A), a heavily oxidized fungal polyketide that offers potent cholesterol lowering activity by targeting squalene synthase (SS) (PubMed:27056201). SQS1 is composed of a 2,8-dioxobicyclic[3.2.1]octane-3,4,5-tricarboxyclic acid core that is connected to two lipophilic polyketide arms (PubMed:27056201). These initial steps feature the priming of an unusual benzoic acid starter unit onto the highly reducing polyketide synthase pks2, followed by oxaloacetate extension and product release to generate a tricarboxylic acid containing product (By similarity). The phenylalanine ammonia lyase (PAL) M7 and the acyl-CoA ligase M9 are involved in transforming phenylalanine into benzoyl-CoA (By similarity). The citrate synthase-like protein R3 is involved in connecting the C-alpha-carbons of the hexaketide chain and oxaloacetate to afford the tricarboxylic acid unit (By similarity). The potential hydrolytic enzymes, M8 and M10, are in close proximity to pks2 and may participate in product release (By similarity). On the other side, the tetraketide arm is synthesized by a the squalestatin tetraketide synthase pks1 and enzymatically esterified to the core in the last biosynthetic step, by the acetyltransferase M4 (PubMed:11251290, PubMed:15489970, PubMed:28106181). The biosynthesis of the tetraketide must involve 3 rounds of chain extension (PubMed:11251290, PubMed:15489970, PubMed:28106181). After the first and second rounds methyl-transfer occurs, and in all rounds of extension the ketoreductase and dehydratase are active (PubMed:11251290, PubMed:15489970, PubMed:28106181). The enoyl reductase and C-MeT of pks1 are not active in the final round of extension (PubMed:11251290, PubMed:15489970, PubMed:28106181). The acetyltransferase M4 appears to have a broad substrate selectivity for its acyl CoA substrate, allowing the in vitro synthesis of novel squalestatins (Probable). The biosynthesis of SQS1 requires several oxidative steps likely performed by oxidoreductases M1, R1 and R2 (Probable). Finally, in support of the identification of the cluster as being responsible for SQS1 production, the cluster contains a gene encoding a putative squalene synthase (SS) R6, suggesting a likely mechanism for self-resistance (Probable).
  Evidence for the pathway: curator inference (PMID:27056201)
Member: Probable hydrolase R7, gene R7, UniProt A0A3G1DJF7, EC 3.1.1.-
  Function: Probable hydrolase; part of the gene cluster that mediates the biosynthesis of squalestatin S1 (SQS1, also known as zaragozic acid A), a lead compound for the treatment of hyper-cholesterolemia by targeting squalene synthase (SS) (PubMed:27056201). Both phenylalanine and benzoic acid are known precursors of SQS1 and so it is unsurprising that the cluster also contains genes potentially involved in benzoate production such as phenyl-alanine ammonia lysase (PAL) M7, which catalyzes the first step in the degradation of phenylalanine, or the NADP-dependent dehydrogenase M3 (PubMed:27056201). The cluster contains two PKS encoding genes. The tetraketide synthase is responsible for the biosynthesis of the tetraketide sidechain of SQS1 (By similarity). The biosynthesis must involve 3 rounds of chain extension. After the first and second rounds methyl-transfer occurs, and in all rounds of extension the ketoreductase and dehydratase areactive. The enoyl reductase and C-MeT are not active in the final round of extension (By similarity). The other PKS is therefore likely to encode squalestatin hexaketide synthase (SQHKS) (PubMed:27056201). The hexaketide main chain is initiated by benzoate which is an unusual starter unit for a highly reducing polyketide synthase (PubMed:27056201). The cluster also contains a gene encoding a citrate synthase-like protein R3 presumably involved in linking the hexaketide to the oxaloacetate moiety (Probable). Formation of the tetraketide CoA may be catalyzed by the M9 CoA ligase, but the mechanism of release of the tetraketide and the hexaketide from their respective PKS remains unknown, although the cluster encodes a potential esterase (M8) and a possible hydrolase (M10) which could be involved in these processes (Probable). Two acyltransferases (AT), M4 and R4, are also encoded in the cluster. M4 is responsible for loading of the tetraketide sidechain from CoA onto the squalestatin core as the final step of biosynthesis (PubMed:27056201). M4 appears to have a broad substrate selectivity for its acyl CoA substrate, allowing the in vitro synthesis of novel squalestatins (PubMed:27056201). The biosynthesis of SQS1 requires several oxidative steps likely performed by oxidoreductases M1, R1 and R2 (Probable). Finally, in support of the identification of the cluster as being responsible for SQS1 production, the cluster contains a gene encoding a putative squalene synthase (SS) R6, suggesting a likely mechanism for self-resistance (PubMed:27056201).
  Evidence for the pathway: curator inference (PMID:27056201)
Member: Squalestatin tetraketide synthase, gene pks1, UniProt A0A3G1DJH7, EC 2.3.1.-
  Function: Highly reducing polyketide synthase (HR-PKS); part of the gene cluster that mediates the biosynthesis of squalestatin S1 (SQS1, also known as zaragozic acid A), a heavily oxidized fungal polyketide that offers potent cholesterol lowering activity by targeting squalene synthase (SS) (PubMed:11251290, PubMed:15489970, PubMed:27056201, PubMed:28106181). SQS1 is composed of a 2,8-dioxobicyclic[3.2.1]octane-3,4,5-tricarboxyclic acid core that is connected to two lipophilic polyketide arms (PubMed:27056201). These initial steps feature the priming of an unusual benzoic acid starter unit onto the highly reducing polyketide synthase pks2, followed by oxaloacetate extension and product release to generate a tricarboxylic acid containing product (By similarity). The phenylalanine ammonia lyase (PAL) M7 and the acyl-CoA ligase M9 are involved in transforming phenylalanine into benzoyl-CoA (By similarity). The citrate synthase-like protein R3 is involved in connecting the C-alpha-carbons of the hexaketide chain and oxaloacetate to afford the tricarboxylic acid unit (By similarity). The potential hydrolytic enzymes, M8 and M10, are in close proximity to pks2 and may participate in product release (By similarity). On the other side, the tetraketide arm is synthesized by a the squalestatin tetraketide synthase pks1 and enzymatically esterified to the core in the last biosynthetic step, by the acetyltransferase M4 (PubMed:11251290, PubMed:15489970, PubMed:28106181). The biosynthesis of the tetraketide must involve 3 rounds of chain extension (PubMed:11251290, PubMed:15489970, PubMed:28106181). After the first and second rounds methyl-transfer occurs, and in all rounds of extension the ketoreductase and dehydratase are active (PubMed:11251290, PubMed:15489970, PubMed:28106181). The enoyl reductase and C-MeT of pks1 are not active in the final round of extension (PubMed:11251290, PubMed:15489970, PubMed:28106181). The acetyltransferase M4 appears to have a broad substrate selectivity for its acyl CoA substrate, allowing the in vitro synthesis of novel squalestatins (Probable). The biosynthesis of SQS1 requires several oxidative steps likely performed by oxidoreductases M1, R1 and R2 (Probable). Finally, in support of the identification of the cluster as being responsible for SQS1 production, the cluster contains a gene encoding a putative squalene synthase (SS) R6, suggesting a likely mechanism for self-resistance (Probable).
  Evidence for the pathway: experimental (PMID:27056201)
Member: Squalestatin hexaketide synthase, gene pks2, UniProt A0A3G1DJF3, EC 2.3.1.-
  Function: Highly reducing polyketide synthase (HR-PKS); part of the gene cluster that mediates the biosynthesis of squalestatin S1 (SQS1, also known as zaragozic acid A), a heavily oxidized fungal polyketide that offers potent cholesterol lowering activity by targeting squalene synthase (SS) (PubMed:27056201). SQS1 is composed of a 2,8-dioxobicyclic[3.2.1]octane-3,4,5-tricarboxyclic acid core that is connected to two lipophilic polyketide arms (PubMed:27056201). These initial steps feature the priming of an unusual benzoic acid starter unit onto the highly reducing polyketide synthase pks2, followed by oxaloacetate extension and product release to generate a tricarboxylic acid containing product (By similarity). The phenylalanine ammonia lyase (PAL) M7 and the acyl-CoA ligase M9 are involved in transforming phenylalanine into benzoyl-CoA (By similarity). The citrate synthase-like protein R3 is involved in connecting the C-alpha-carbons of the hexaketide chain and oxaloacetate to afford the tricarboxylic acid unit (By similarity). The potential hydrolytic enzymes, M8 and M10, are in close proximity to pks2 and may participate in product release (By similarity). On the other side, the tetraketide arm is synthesized by a the squalestatin tetraketide synthase pks1 and enzymatically esterified to the core in the last biosynthetic step, by the acetyltransferase M4 (PubMed:11251290, PubMed:15489970, PubMed:28106181). The biosynthesis of the tetraketide must involve 3 rounds of chain extension (PubMed:11251290, PubMed:15489970, PubMed:28106181). After the first and second rounds methyl-transfer occurs, and in all rounds of extension the ketoreductase and dehydratase are active (PubMed:11251290, PubMed:15489970, PubMed:28106181). The enoyl reductase and C-MeT of pks1 are not active in the final round of extension (PubMed:11251290, PubMed:15489970, PubMed:28106181). The acetyltransferase M4 appears to have a broad substrate selectivity for its acyl CoA substrate, allowing the in vitro synthesis of novel squalestatins (Probable). The biosynthesis of SQS1 requires several oxidative steps likely performed by oxidoreductases M1, R1 and R2 (Probable). Finally, in support of the identification of the cluster as being responsible for SQS1 production, the cluster contains a gene encoding a putative squalene synthase (SS) R6, suggesting a likely mechanism for self-resistance (Probable).
  Evidence for the pathway: experimental (PMID:27056201)
